Regulon: FMN regulon
Species: Clostridium scindens ATCC 35704
Database: RegPrecise 3
Biological process: Riboflavin biosynthesis
Effector: Flavin mononucleotide
Regulator family: RF00050
Regulog: FMN - Clostridia-3
Regulator type: RNA regulatory element
Size: 2 genes in 2 operons
Method: comparative genomics reconstruction; positions are relative to the first gene's start codon

Regulated operons:
- ribU. Element: GAAGTCTTTGTGGCA... at -192 (score 91.4). Genes: ribU (CLOSCI_02942): Substrate-specific component RibU of riboflavin ECF transporter.
- ribU. Element: AGAGATTCTTCGGGG... at -142 (score 109.6). Genes: ribU (CLOSCI_02146): Substrate-specific component RibU of riboflavin ECF transporter.
